TRIM25: innate immunity interactions
Curated in InnateDB. Organism: Homo sapiens.

- BMI1 physically associates with TRIM25 (physical association). coimmunoprecipitation, epithelial cell, prostate gland, PMID 24457600
- RNF2 (RING1B) physically associates with TRIM25 (physical association). anti bait coimmunoprecipitation, epithelial cell, prostate gland, PMID 24457600